Organism: Arabidopsis thaliana
Assembly: Heterotetramer

Components:
myo-inositol hexakisphosphate (CHEBI:17401), 1 copy
zinc(2+) (CHEBI:29105), 3 copies
ASK19 (SKP1-like protein 19, UniProt O81058), 1 copy
TIR1 (Protein TRANSPORT INHIBITOR RESPONSE 1, UniProt Q570C0), 1 copy
RBX1B (RING-box protein 1b, UniProt Q9M2B0), 1 copy
CUL2 (Cullin-2, UniProt Q9SRZ0), 1 copy

Ligands: indole-3-acetic acid (IAA) (CHEBI:16411)
EC: 2.3.2.27
Evidence: biological system reconstruction evidence based on inference from background scientific knowledge used in manual assertion (ECO:0005547)
References: PMID 21554755, PMID 17410169

Complex: SCF(TIR1) ubiquitin ligase complex, variant CUL2-RBX1B-ASK19
Complex Portal accession: CPX-1596
Also called: CRL1 complex; Cullin-RING Ligase 1 complex; Cullin-RING ubiquitin Ligase 1 complex; Cullin-Really Interesting New Gene E3 Ligase 1; Cullin-RING E3 ubiquitin ligase 1; SCF-TIR1 ubiquitin-ligase complex

SCF-TIR1 is a member of the SCF (Skp1-Cullin-F-box) E3 ubiquitin ligase family, which catalyse the last step of ubiquitination cascade, promoting transfer of ubiquitin from an E2 enzyme to form a covalent bond with a substrate lysine. It perceives auxin signal and degrades Aux/IAA transcription repressors.

Properties: CUL2 is elongated and functions as a scaffold in the complex. ASK19 binds to the N-terminal region of CUL2 and acts as an adapter recruiting the F-box protein TIR1 which binds to indole-3-acetic acid (IAA) and the substrate, Aux/IAA transcription repressors. RBX1B binds to the C-terminal cullin-homology domain of CUL2 and recruits E2 enzyme. The leucine-rich repeat domain of TIR1 contains an inositol hexakisphosphate co-factor and recognizes auxin and the Aux/IAA polypeptide substrate through a single surface pocket. Anchored to the base of the TIR1 pocket, auxin binds to a partially promiscuous site. Docked on top of auxin, the Aux/IAA substrate peptide occupies the rest of the TIR1 pocket and completely encloses the hormone-binding site. By filling in a hydrophobic cavity at the protein interface, auxin enhances the TIR1-substrate interactions by acting as a molecular glue.

Gene Ontology: response to auxin (GO:0009733); SCF ubiquitin ligase complex (GO:0019005); auxin-activated signaling pathway (GO:0009734)